Tekt2 (MGI:MGI:1346335)
Organism: Mus musculus
Type: Gene Ontology causal activity model

Annotated activities:
- Tekt2 acts causally upstream of or within flagellated sperm motility (occurs in sperm) [PMID 15340058]
- Tekt2 acts causally upstream of or within inner dynein arm assembly (occurs in sperm) [PMID 15340058]